# Calcium signaling pathway - Homo sapiens (human)
KEGG pathway hsa04020
Organism: Homo sapiens (human) (Eukaryotes > Animals > Mammals > Primates)
Class: Environmental Information Processing > Signal transduction

Ca2+ that enters the cell from the outside is a principal source of signal Ca2+. Entry of Ca2+ is driven by the presence of a large electrochemical gradient across the plasma membrane. Cells use this external source of signal Ca2+ by activating various entry channels with widely different properties. The voltage-operated channels (VOCs) are found in excitable cells and generate the rapid Ca2+ fluxes that control fast cellular processes. There are many other Ca2+-entry channels, such as the receptor-operated channels (ROCs), for example the NMDA (N-methyl-D-aspartate) receptors (NMDARs) that respond to glutamate. There also are second-messenger-operated channels (SMOCs) and store-operated channels (SOCs). The other principal source of Ca2+ for signalling is the internal stores that are located primarily in the endoplasmic/sarcoplasmic reticulum (ER/SR), in which inositol-1,4,5-trisphosphate receptors (IP3Rs) or ryanodine receptors (RYRs) regulate the release of Ca2+. The principal activator of these channels is Ca2+ itself and this process of Ca2+-induced Ca2+ release is central to the mechanism of Ca2+ signalling. Various second messengers or modulators also control the release of Ca2+. IP3, which is generated by pathways using different isoforms of phospholipase C (PLCbeta, delta, epsilon, gamma and zeta), regulates the IP3Rs. Cyclic ADP-ribose (cADPR) releases Ca2+ via RYRs. Nicotinic acid adenine dinucleotide phosphate (NAADP) may activate a distinct Ca2+ release mechanism on separate acidic Ca2+ stores. Ca2+ release via the NAADP-sensitive mechanism may also feedback onto either RYRs or IP3Rs. cADPR and NAADP are generated by CD38. This enzyme might be sensitive to the cellular metabolism, as ATP and NADH inhibit it. The influx of Ca2+ from the environment or release from internal stores causes a very rapid and dramatic increase in cytoplasmic calcium concentration, which has been widely exploited for signal transduction. Some proteins, such as troponin C (TnC) involved in muscle contraction, directly bind to and sense Ca2+. However, in other cases Ca2+ is sensed through intermediate calcium sensors such as calmodulin (CALM).

[Interactions and regulation]
SLC8A2/SLC8A1/SLC8A3 is linked to Sodium cation and Calcium cation (relation type not given).
Calcium cation is linked to PLCD3/PLCD1/PLCD4 and MCU (relation type not given).
PLCD3/PLCD1/PLCD4 is linked to ITPR1/ITPR2/ITPR3 via D-myo-Inositol 1,4,5-trisphosphate.
PLCD3/PLCD1/PLCD4 is linked to PRKCA/PRKCB/PRKCG via Diacylglycerol.
ITPR1/ITPR2/ITPR3 is linked to Calcium cation (relation type not given).
PRKCA/PRKCB/PRKCG is linked to Calcium cation (relation type not given).
CHRM1 group (CHRM1, CHRM3, CHRM5, ADORA2A, ADORA2B, ADRB1, ADRB2, ADRB3, DRD1, DRD5, HRH2, HTR4, HTR5A, HTR6, HTR7) activates GNAL/GNAS.
GNAL/GNAS activates ADCY1 group (ADCY1, ADCY2, ADCY3, ADCY7, ADCY8, ADCY9, ADCY4).
ADCY1 group is linked to PRKACA/PRKACB/PRKACG via 3',5'-Cyclic AMP.
PRKACA/PRKACB/PRKACG inhibits PLN by phosphorylation.
PLN inhibits ATP2A1/ATP2A2/ATP2A3.
ATP2A1/ATP2A2/ATP2A3 is linked to Calcium cation (relation type not given).
ATP2B1 group (ATP2B1, ATP2B2, ATP2B3, ATP2B4) is linked to Calcium cation (relation type not given).
STIM2/STIM1 activates ORAI2/ORAI1/ORAI3.
ORAI2/ORAI1/ORAI3 is linked to Calcium cation (relation type not given).
ERLN group (ERLN, MRLN, ARLN, SLN) inhibits ATP2A1/ATP2A2/ATP2A3.
The complex of VDAC1/VDAC2/VDAC3 + PPIF + SLC25A4 group (SLC25A4, SLC25A5, SLC25A6, SLC25A31) is linked to Calcium cation (relation type not given).
TNNC2/TNNC1 is linked to Calcium cation (relation type not given).
CACNA1C group (CACNA1C, CACNA1D, CACNA1F, CACNA1S) is linked to Calcium cation (relation type not given).
CACNA1C group activates RYR1/RYR2/RYR3.
RYR1/RYR2/RYR3 is linked to Calcium cation (relation type not given).
CACNA1A/CACNA1B/CACNA1E is linked to Calcium cation (relation type not given).
CACNA1I/CACNA1H/CACNA1G is linked to Calcium cation (relation type not given).
CHRNA7 group (CHRNA7, GRIN3A, GRIN3B, P2RX2, GRIN1, GRIN2A, GRIN2B, GRIN2C, GRIN2D, P2RX1, P2RX3, P2RX4, P2RX5, P2RX7, CHRFAM7A, P2RX6) is linked to Calcium cation (relation type not given).
HRC binds TRDN.
HRC binds ATP2A1/ATP2A2/ATP2A3.
PHKA1 group (PHKA1, PHKA2, PHKB, PHKG1, PHKG2) binds CALML6 group (CALML6, CALML5, CALM1, CALM2, CALM3, CALML3, CALML4).
CALML6 group activates MYLK4 group (MYLK4, MYLK, MYLK2, MYLK3), PDE1A/PDE1C/PDE1B and ADCY1/ADCY3/ADCY8.
CALML6 group is linked to Calcium cation (relation type not given).
CALML6 group binds NOS1/NOS2/NOS3.
PPP3CA group (PPP3CA, PPP3CB, PPP3CC, PPP3R1, PPP3R2) binds CALML6 group.
PPP3CA group activates NFATC1 group (NFATC1, NFATC2, NFATC3, NFATC4) and TFEB by dephosphorylation.
CAMK1D group (CAMK1D, CAMK1G, CAMK4, CAMK2A, CAMK2B, CAMK2D, CAMK2G, CAMK1) binds CALML6 group.
EGF group (EGF, FGF1, FGF2, FGF3, FGF4, FGF5, FGF6, FGF7, FGF8, FGF9, FGF10, VEGFD, FGF20, FGF21, GDNF, FGF22, HGF, MST1, NGF, PDGFA, PDGFB, PDGFC, TGFA, VEGFA, VEGFB, VEGFC, PDGFD, FGF23, FGF18, FGF17, FGF16, FGF19) activates EGFR group (EGFR, ERBB2, ERBB3, ERBB4, FGFR1, FGFR3, FGFR2, FGFR4, FLT1, FLT4, KDR, MET, MST1R, NTRK1, NTRK2, NTRK3, PDGFRA, PDGFRB, RET).
EGFR group activates PLCG1/PLCG2.
PLCG1/PLCG2 is linked to ITPR1/ITPR2/ITPR3 via D-myo-Inositol 1,4,5-trisphosphate.
PLCG1/PLCG2 is linked to PRKCA/PRKCB/PRKCG via Diacylglycerol.
CYSLTR1 group (CYSLTR1, CHRM1, CHRM2, CHRM3, ADRA1D, ADRA1B, ADRA1A, AGTR1, EDNRA, EDNRB, F2R, GRM1, GRM5, GRPR, HRH1, HTR2A, HTR2B, HTR2C, LHCGR, NTSR1, OXTR, AVPR1A, AVPR1B, LTB4R2, CYSLTR2, PTAFR, PTGER1, PTGER3, PTGFR, BDKRB1, BDKRB2, TACR2, TACR1, TACR3, TBXA2R, TRHR, CXCR4, CCKAR, CCKBR) activates GNA11 group (GNA11, GNA15, GNAQ, GNA14).
GNA11 group activates PLCB1 group (PLCB1, PLCB2, PLCB3, PLCB4).
PLCB1 group is linked to ITPR1/ITPR2/ITPR3 via D-myo-Inositol 1,4,5-trisphosphate.
PLCB1 group is linked to PRKCA/PRKCB/PRKCG via Diacylglycerol.
IGH activates PLCG1/PLCG2.
PLCE1 is linked to ITPR1/ITPR2/ITPR3 via D-myo-Inositol 1,4,5-trisphosphate.
PLCE1 is linked to PRKCA/PRKCB/PRKCG via Diacylglycerol.
PLCE1 is linked to 3',5'-Cyclic AMP (relation type not given).
PLCZ1 is linked to ITPR1/ITPR2/ITPR3 via D-myo-Inositol 1,4,5-trisphosphate.
PLCZ1 is linked to PRKCA/PRKCB/PRKCG via Diacylglycerol.
CASQ1/CASQ2 binds the complex of TRDN + ASPH + RYR1/RYR2/RYR3.
PTK2B is linked to Calcium cation (relation type not given).
CD38 is linked to RYR1/RYR2/RYR3 via Cyclic ADP-ribose.
CD38 is linked to ATP and NADH (relation type not given).
CD38 is linked to TPCN2/TPCN1 via Nicotinic acid adenine dinucleotide phosphate.
TPCN2/TPCN1 is linked to Calcium cation (relation type not given).
SPHK2/SPHK1 is linked to Sphingosine 1-phosphate (relation type not given).
1-Phosphatidyl-1D-myo-inositol 3,5-bisphosphate is linked to TPCN2/TPCN1 and MCOLN2/MCOLN3/MCOLN1 (relation type not given).
MCOLN2/MCOLN3/MCOLN1 is linked to Calcium cation (relation type not given).
ITPKA/ITPKB/ITPKC is linked to Calcium cation (relation type not given).

[Genes]
ERLN (100130933): endoregulin [K26468]
MRLN (100507027): myoregulin [K22643]
PPIF (10105): peptidylprolyl isomerase F [K09565; EC 5.2.1.8]
IGH (102723407): immunoglobulin heavy variable 4-38-2-like [K06856]
TRDN (10345): triadin [K23449]
ADCY1 (107): adenylate cyclase 1 [K08041; EC 4.6.1.1]
ADCY2 (108): adenylate cyclase 2 [K08042; EC 4.6.1.1]
CYSLTR1 (10800): cysteinyl leukotriene receptor 1 [K04322]
ADCY3 (109): adenylate cyclase 3 [K08043; EC 4.6.1.1]
CHRM1 (1128): cholinergic receptor muscarinic 1 [K04129]
CHRM2 (1129): cholinergic receptor muscarinic 2 [K04130]
ADCY7 (113): adenylate cyclase 7 [K08047; EC 4.6.1.1]
PLCD3 (113026): phospholipase C delta 3 [K05857; EC 3.1.4.11]
CHRM3 (1131): cholinergic receptor muscarinic 3 [K04131]
CHRM5 (1133): cholinergic receptor muscarinic 5 [K04133]
CHRNA7 (1139): cholinergic receptor nicotinic alpha 7 subunit [K04809]
ADCY8 (114): adenylate cyclase 8 [K08048; EC 4.6.1.1]
ADCY9 (115): adenylate cyclase 9 [K08049; EC 4.6.1.1]
GRIN3A (116443): glutamate ionotropic receptor NMDA type subunit 3A [K05213]
GRIN3B (116444): glutamate ionotropic receptor NMDA type subunit 3B [K05214]
ADORA2A (135): adenosine A2a receptor [K04266]
ADORA2B (136): adenosine A2b receptor [K04267]
ADRA1D (146): adrenoceptor alpha 1D [K04137]
ADRA1B (147): adrenoceptor alpha 1B [K04136]
ADRA1A (148): adrenoceptor alpha 1A [K04135]
ADRB1 (153): adrenoceptor beta 1 [K04141]
ADRB2 (154): adrenoceptor beta 2 [K04142]
ADRB3 (155): adrenoceptor beta 3 [K04143]
CALML6 (163688): calmodulin like 6 [K02183]
DRD1 (1812): dopamine receptor D1 [K04144]
DRD5 (1816): dopamine receptor D5 [K05840]
AGTR1 (185): angiotensin II receptor type 1 [K04166]
EDNRA (1909): endothelin receptor type A [K04197]
EDNRB (1910): endothelin receptor type B [K04198]
EGF (1950): epidermal growth factor [K04357]
EGFR (1956): epidermal growth factor receptor [K04361; EC 2.7.10.1]
ADCY4 (196883): adenylate cyclase 4 [K08044; EC 4.6.1.1]
ERBB2 (2064): erb-b2 receptor tyrosine kinase 2 [K05083; EC 2.7.10.1]
ERBB3 (2065): erb-b2 receptor tyrosine kinase 3 [K05084; EC 2.7.10.1]
ERBB4 (2066): erb-b2 receptor tyrosine kinase 4 [K05085; EC 2.7.10.1]
F2R (2149): coagulation factor II thrombin receptor [K03914]
PTK2B (2185): protein tyrosine kinase 2 beta [K05871; EC 2.7.10.2]
TPCN2 (219931): two pore segment channel 2 [K14077]
FGF1 (2246): fibroblast growth factor 1 [K04358, K18496]
FGF2 (2247): fibroblast growth factor 2 [K04358, K18497]
FGF3 (2248): fibroblast growth factor 3 [K04358]
FGF4 (2249): fibroblast growth factor 4 [K04358]
FGF5 (2250): fibroblast growth factor 5 [K04358]
FGF6 (2251): fibroblast growth factor 6 [K04358]
FGF7 (2252): fibroblast growth factor 7 [K04358]
FGF8 (2253): fibroblast growth factor 8 [K04358]
FGF9 (2254): fibroblast growth factor 9 [K04358]
FGF10 (2255): fibroblast growth factor 10 [K04358]
FGFR1 (2260): fibroblast growth factor receptor 1 [K04362; EC 2.7.10.1]
FGFR3 (2261): fibroblast growth factor receptor 3 [K05094; EC 2.7.10.1]
FGFR2 (2263): fibroblast growth factor receptor 2 [K05093; EC 2.7.10.1]
FGFR4 (2264): fibroblast growth factor receptor 4 [K05095; EC 2.7.10.1]
VEGFD (2277): vascular endothelial growth factor D [K05449]
P2RX2 (22953): purinergic receptor P2X 2 [K05216]
FLT1 (2321): fms related receptor tyrosine kinase 1 [K05096; EC 2.7.10.1]
PLCB1 (23236): phospholipase C beta 1 [K05858; EC 3.1.4.11]
FLT4 (2324): fms related receptor tyrosine kinase 4 [K05097; EC 2.7.10.1]
MCOLN2 (255231): mucolipin TRP cation channel 2 [K04993]
FGF20 (26281): fibroblast growth factor 20 [K04358]
FGF21 (26291): fibroblast growth factor 21 [K04358, K22429]
GDNF (2668): glial cell derived neurotrophic factor [K05452]
FGF22 (27006): fibroblast growth factor 22 [K04358]
GNA11 (2767): G protein subunit alpha 11 [K04635]
GNA15 (2769): G protein subunit alpha 15 [K04637]
GNAL (2774): G protein subunit alpha L [K04633]
GNAQ (2776): G protein subunit alpha q [K04634]
GNAS (2778): GNAS complex locus [K04632]
GRIN1 (2902): glutamate ionotropic receptor NMDA type subunit 1 [K05208]
GRIN2A (2903): glutamate ionotropic receptor NMDA type subunit 2A [K05209]
GRIN2B (2904): glutamate ionotropic receptor NMDA type subunit 2B [K05210]
GRIN2C (2905): glutamate ionotropic receptor NMDA type subunit 2C [K05211]
GRIN2D (2906): glutamate ionotropic receptor NMDA type subunit 2D [K05212]
SLC25A4 (291): solute carrier family 25 member 4 [K05863]
GRM1 (2911): glutamate metabotropic receptor 1 [K04603]
GRM5 (2915): glutamate metabotropic receptor 5 [K04604]
SLC25A5 (292): solute carrier family 25 member 5 [K05863]
GRPR (2925): gastrin releasing peptide receptor [K04169]
SLC25A6 (293): solute carrier family 25 member 6 [K05863]
HGF (3082): hepatocyte growth factor [K05460]
HRH1 (3269): histamine receptor H1 [K04149]
HRC (3270): histidine rich calcium binding protein [K23450]
HRH2 (3274): histamine receptor H2 [K04150]
HTR2A (3356): 5-hydroxytryptamine receptor 2A [K04157]
HTR2B (3357): 5-hydroxytryptamine receptor 2B [K04157]
HTR2C (3358): 5-hydroxytryptamine receptor 2C [K04157]
HTR4 (3360): 5-hydroxytryptamine receptor 4 [K04160]
HTR5A (3361): 5-hydroxytryptamine receptor 5A [K04161]
HTR6 (3362): 5-hydroxytryptamine receptor 6 [K04162]
HTR7 (3363): 5-hydroxytryptamine receptor 7 [K04163]
MYLK4 (340156): myosin light chain kinase family member 4 [K00907; EC 2.7.11.18]
ITPKA (3706): inositol-trisphosphate 3-kinase A [K00911; EC 2.7.1.127]
ITPKB (3707): inositol-trisphosphate 3-kinase B [K00911; EC 2.7.1.127]
ITPR1 (3708): inositol 1,4,5-trisphosphate receptor type 1 [K04958]
ITPR2 (3709): inositol 1,4,5-trisphosphate receptor type 2 [K04959]
ITPR3 (3710): inositol 1,4,5-trisphosphate receptor type 3 [K04960]
KDR (3791): kinase insert domain receptor [K05098; EC 2.7.10.1]
LHCGR (3973): luteinizing hormone/choriogonadotropin receptor [K04248]
ARLN (401152): allregulin [K26467]
MET (4233): MET proto-oncogene, receptor tyrosine kinase [K05099; EC 2.7.10.1]
ASPH (444): aspartate beta-hydroxylase [K00476; EC 1.14.11.16]
MST1 (4485): macrophage stimulating 1 [K23441]
MST1R (4486): macrophage stimulating 1 receptor [K05100; EC 2.7.10.1]
MYLK (4638): myosin light chain kinase [K00907; EC 2.7.11.18]
NFATC1 (4772): nuclear factor of activated T cells 1 [K04446]
NFATC2 (4773): nuclear factor of activated T cells 2 [K04446, K17332]
NFATC3 (4775): nuclear factor of activated T cells 3 [K04446, K17333]
NFATC4 (4776): nuclear factor of activated T cells 4 [K04446, K17334]
NGF (4803): nerve growth factor [K02582]
NOS1 (4842): nitric oxide synthase 1 [K13240; EC 1.14.13.39]
NOS2 (4843): nitric oxide synthase 2 [K13241; EC 1.14.13.39]
NOS3 (4846): nitric oxide synthase 3 [K13242; EC 1.14.13.39]
ATP2A1 (487): ATPase sarcoplasmic/endoplasmic reticulum Ca2+ transporting 1 [K05853; EC 7.2.2.10]
ATP2A2 (488): ATPase sarcoplasmic/endoplasmic reticulum Ca2+ transporting 2 [K05853; EC 7.2.2.10]
ATP2A3 (489): ATPase sarcoplasmic/endoplasmic reticulum Ca2+ transporting 3 [K05853; EC 7.2.2.10]
ATP2B1 (490): ATPase plasma membrane Ca2+ transporting 1 [K05850; EC 7.2.2.10]
ATP2B2 (491): ATPase plasma membrane Ca2+ transporting 2 [K05850; EC 7.2.2.10]
NTRK1 (4914): neurotrophic receptor tyrosine kinase 1 [K03176; EC 2.7.10.1]
NTRK2 (4915): neurotrophic receptor tyrosine kinase 2 [K04360; EC 2.7.10.1]
NTRK3 (4916): neurotrophic receptor tyrosine kinase 3 [K05101; EC 2.7.10.1]
ATP2B3 (492): ATPase plasma membrane Ca2+ transporting 3 [K05850; EC 7.2.2.10]
NTSR1 (4923): neurotensin receptor 1 [K04211]
ATP2B4 (493): ATPase plasma membrane Ca2+ transporting 4 [K05850; EC 7.2.2.10]
OXTR (5021): oxytocin receptor [K04229]
P2RX1 (5023): purinergic receptor P2X 1 [K05215]
P2RX3 (5024): purinergic receptor P2X 3 [K05217]
P2RX4 (5025): purinergic receptor P2X 4 [K05218]
P2RX5 (5026): purinergic receptor P2X 5 [K05219]
P2RX7 (5027): purinergic receptor P2X 7 [K05220]
PLCE1 (51196): phospholipase C epsilon 1 [K05860; EC 3.1.4.11]
PDE1A (5136): phosphodiesterase 1A [K13755; EC 3.1.4.17]
PDE1C (5137): phosphodiesterase 1C [K13755; EC 3.1.4.17]
PDE1B (5153): phosphodiesterase 1B [K13755; EC 3.1.4.17]
PDGFA (5154): platelet derived growth factor subunit A [K04359]
PDGFB (5155): platelet derived growth factor subunit B [K04359, K17386]
PDGFRA (5156): platelet derived growth factor receptor alpha [K04363; EC 2.7.10.1]
PDGFRB (5159): platelet derived growth factor receptor beta [K05089; EC 2.7.10.1]
CALML5 (51806): calmodulin like 5 [K02183]
PHKA1 (5255): phosphorylase kinase regulatory subunit alpha 1 [K07190]
PHKA2 (5256): phosphorylase kinase regulatory subunit alpha 2 [K07190]
PHKB (5257): phosphorylase kinase regulatory subunit beta [K07190]
PHKG1 (5260): phosphorylase kinase catalytic subunit gamma 1 [K00871; EC 2.7.11.19]
PHKG2 (5261): phosphorylase kinase catalytic subunit gamma 2 [K00871; EC 2.7.11.19]
PLCB2 (5330): phospholipase C beta 2 [K05858; EC 3.1.4.11]
PLCB3 (5331): phospholipase C beta 3 [K05858; EC 3.1.4.11]
PLCB4 (5332): phospholipase C beta 4 [K05858; EC 3.1.4.11]
PLCD1 (5333): phospholipase C delta 1 [K05857; EC 3.1.4.11]
PLCG1 (5335): phospholipase C gamma 1 [K01116; EC 3.1.4.11]
PLCG2 (5336): phospholipase C gamma 2 [K05859; EC 3.1.4.11]
TPCN1 (53373): two pore segment channel 1 [K16896]
PLN (5350): phospholamban [K05852]
AVPR1A (552): arginine vasopressin receptor 1A [K04226]
MCOLN3 (55283): mucolipin TRP cation channel 3 [K04994]
AVPR1B (553): arginine vasopressin receptor 1B [K04227]
PPP3CA (5530): protein phosphatase 3 catalytic subunit alpha [K04348; EC 3.1.3.16]
PPP3CB (5532): protein phosphatase 3 catalytic subunit beta [K04348; EC 3.1.3.16]
PPP3CC (5533): protein phosphatase 3 catalytic subunit gamma [K04348; EC 3.1.3.16]
PPP3R1 (5534): protein phosphatase 3 regulatory subunit B, alpha [K06268]
PPP3R2 (5535): protein phosphatase 3 regulatory subunit B, beta [K06268]
PRKACA (5566): protein kinase cAMP-activated catalytic subunit alpha [K04345; EC 2.7.11.11]
PRKACB (5567): protein kinase cAMP-activated catalytic subunit beta [K04345; EC 2.7.11.11]
PRKACG (5568): protein kinase cAMP-activated catalytic subunit gamma [K04345; EC 2.7.11.11]
PRKCA (5578): protein kinase C alpha [K02677; EC 2.7.11.13]
PRKCB (5579): protein kinase C beta [K02677, K19662; EC 2.7.11.13, 2.7.11.13]
PRKCG (5582): protein kinase C gamma [K02677, K19663; EC 2.7.11.13, 2.7.11.13]
PDGFC (56034): platelet derived growth factor C [K05450]
LTB4R2 (56413): leukotriene B4 receptor 2 [K04297]
SPHK2 (56848): sphingosine kinase 2 [K04718; EC 2.7.1.91]
CYSLTR2 (57105): cysteinyl leukotriene receptor 2 [K04323]
CAMK1D (57118): calcium/calmodulin dependent protein kinase ID [K08794; EC 2.7.11.17]
CAMK1G (57172): calcium/calmodulin dependent protein kinase IG [K08794; EC 2.7.11.17]
MCOLN1 (57192): mucolipin TRP cation channel 1 [K04992]
PTAFR (5724): platelet activating factor receptor [K04279]
PTGER1 (5731): prostaglandin E receptor 1 [K04258]
PTGER3 (5733): prostaglandin E receptor 3 [K04260]
PTGFR (5737): prostaglandin F receptor [K04262]
STIM2 (57620): stromal interaction molecule 2 [K16059, K18196]
RET (5979): ret proto-oncogene [K05126; EC 2.7.10.1]
BDKRB1 (623): bradykinin receptor B1 [K03915]
BDKRB2 (624): bradykinin receptor B2 [K03916]
RYR1 (6261): ryanodine receptor 1 [K04961]
RYR2 (6262): ryanodine receptor 2 [K04962]
RYR3 (6263): ryanodine receptor 3 [K04963]
SLC8A2 (6543): solute carrier family 8 member A2 [K05849]
SLC8A1 (6546): solute carrier family 8 member A1 [K05849]
SLC8A3 (6547): solute carrier family 8 member A3 [K05849]
SLN (6588): sarcolipin [K22642]
STIM1 (6786): stromal interaction molecule 1 [K16059]
TACR2 (6865): tachykinin receptor 2 [K04223]
TACR1 (6869): tachykinin receptor 1 [K04222]
TACR3 (6870): tachykinin receptor 3 [K04224]
TBXA2R (6915): thromboxane A2 receptor [K04264]
TGFA (7039): transforming growth factor alpha [K08774]
TNNC2 (7125): troponin C2, fast skeletal type [K12042]
TNNC1 (7134): troponin C1, slow skeletal and cardiac type [K05865]
TRHR (7201): thyrotropin releasing hormone receptor [K04282]
VDAC1 (7416): voltage dependent anion channel 1 [K05862]
VDAC2 (7417): voltage dependent anion channel 2 [K15040]
VDAC3 (7419): voltage dependent anion channel 3 [K15041]
VEGFA (7422): vascular endothelial growth factor A [K05448]
VEGFB (7423): vascular endothelial growth factor B [K16858]
VEGFC (7424): vascular endothelial growth factor C [K05449]
CACNA1A (773): calcium voltage-gated channel subunit alpha1 A [K04344]
CACNA1B (774): calcium voltage-gated channel subunit alpha1 B [K04849]
CACNA1C (775): calcium voltage-gated channel subunit alpha1 C [K04850]
CACNA1D (776): calcium voltage-gated channel subunit alpha1 D [K04851]
CACNA1E (777): calcium voltage-gated channel subunit alpha1 E [K04852]
CACNA1F (778): calcium voltage-gated channel subunit alpha1 F [K04853]
CACNA1S (779): calcium voltage-gated channel subunit alpha1 S [K04857]
CXCR4 (7852): C-X-C motif chemokine receptor 4 [K04189]
TFEB (7942): transcription factor EB [K15590]
CALM1 (801): calmodulin 1 [K02183]
ORAI2 (80228): ORAI calcium release-activated calcium modulator 2 [K16057]
ITPKC (80271): inositol-trisphosphate 3-kinase C [K00911; EC 2.7.1.127]
PDGFD (80310): platelet derived growth factor D [K05450]
CALM2 (805): calmodulin 2 [K02183]
FGF23 (8074): fibroblast growth factor 23 [K04358, K22428]
CALM3 (808): calmodulin 3 [K02183]
CALML3 (810): calmodulin like 3 [K02183]
CAMK4 (814): calcium/calmodulin dependent protein kinase IV [K05869; EC 2.7.11.17]
CAMK2A (815): calcium/calmodulin dependent protein kinase II alpha [K04515; EC 2.7.11.17]
CAMK2B (816): calcium/calmodulin dependent protein kinase II beta [K04515; EC 2.7.11.17]
CAMK2D (817): calcium/calmodulin dependent protein kinase II delta [K04515; EC 2.7.11.17]
CAMK2G (818): calcium/calmodulin dependent protein kinase II gamma [K04515; EC 2.7.11.17]
SLC25A31 (83447): solute carrier family 25 member 31 [K05863]
CASQ1 (844): calsequestrin 1 [K23468]
CASQ2 (845): calsequestrin 2 [K23445]
PLCD4 (84812): phospholipase C delta 4 [K05857; EC 3.1.4.11]
ORAI1 (84876): ORAI calcium release-activated calcium modulator 1 [K16056]
CAMK1 (8536): calcium/calmodulin dependent protein kinase I [K08794; EC 2.7.11.17]
MYLK2 (85366): myosin light chain kinase 2 [K00907; EC 2.7.11.18]
FGF18 (8817): fibroblast growth factor 18 [K04358]
FGF17 (8822): fibroblast growth factor 17 [K04358]
FGF16 (8823): fibroblast growth factor 16 [K04358]
CCKAR (886): cholecystokinin A receptor [K04194]
CCKBR (887): cholecystokinin B receptor [K04195]
SPHK1 (8877): sphingosine kinase 1 [K04718; EC 2.7.1.91]
CACNA1I (8911): calcium voltage-gated channel subunit alpha1 I [K04856]
CACNA1H (8912): calcium voltage-gated channel subunit alpha1 H [K04855]
CACNA1G (8913): calcium voltage-gated channel subunit alpha1 G [K04854]
CHRFAM7A (89832): CHRNA7 (exons 5-10) and FAM7A (exons A-E) fusion [K04809]
PLCZ1 (89869): phospholipase C zeta 1 [K05861; EC 3.1.4.11]
MCU (90550): mitochondrial calcium uniporter [K20858]
P2RX6 (9127): purinergic receptor P2X 6 [K05221]
MYLK3 (91807): myosin light chain kinase 3 [K00907; EC 2.7.11.18]
CALML4 (91860): calmodulin like 4 [K02183]
ORAI3 (93129): ORAI calcium release-activated calcium modulator 3 [K16058]
CD38 (952): CD38 molecule [K01242; EC 3.2.2.6, 2.4.99.20]
GNA14 (9630): G protein subunit alpha 14 [K04636]
FGF19 (9965): fibroblast growth factor 19 [K04358, K22603]

[Compounds on the reference map, across all species]
ATP; NADH; Calcium cation; Diacylglycerol; 3',5'-Cyclic AMP; D-myo-Inositol 1,4,5-trisphosphate; Sodium cation; Sphingosine 1-phosphate; 1-Phosphatidyl-1D-myo-inositol 3,5-bisphosphate; Cyclic ADP-ribose; Nicotinic acid adenine dinucleotide phosphate
